TECR (trans-2,3-enoyl-CoA reductase)
Signalling relations curated in SPIKE. Organism: Homo sapiens.

Interacts with: UBQLN1 (IP) [PMID 16713569]; UBR7 (IP) [PMID 16713569]